Latanoprost
organism not stated, Comparative Toxicogenomics Database, MeSH D000077338

Interactions in context:
- Latanoprost binds to and results in increased activity of PTGFR protein (PMID 10785618)
- SLCO2A1 protein results in increased transport of Latanoprost metabolite (PMID 20019365)
- SLCO2B1 protein results in increased transport of Latanoprost metabolite (PMID 20019365)
